A drug

Properties:
- Formula: [(C3H2FO2)91. (C10H10)4. (C8H14)5]n

Efficacy:
- Antihyperkalemic

Name of this drug: Patiromer (USAN)
KEGG drug D10148

Comment:
- potassium binding polymer
- Treatment of hyperkalemia
- Chemical structure group: DG02805
- Product (DG02805): D11037<US>

Cross-references:
- CAS: 1260643-52-4
- PubChem: 135626866
